Decreased Na/K ATPase activity leads to Increase, Cell membrane depolarization
Key event relationship 2787, AOP-Wiki
Upstream event: Decreased Na/K ATPase activity
Downstream event: Increase, Cell membrane depolarization

Part of:
- Uncoupling of oxidative phosphorylation leading to growth inhibition via decreased Na-K ATPase activity (AOP 266)